Automatic matches of the figure's words to Homo sapiens gene names (unchecked): LPA, DGAT1, MCHR1, GPT2, PPAT

Caption: Three Enzymes, GPAT, LPAT and DGAT, determine the TAG structure in the TAG biosynthetic pathway. G3P glycerol-3-phosphate, LPA lysophosphatidic acid, PA phosphatidic acid, DAG diacylglycerol, TAG triacylglycerol, GPAT glycerol-3-phosphate acyltransferase, LPAT lysophosphatidic acid acyltransferase, DGAT acyl-CoA:diacylglycerol acyltransferase, PDAT phospholipid:diacylglycerol acyltransferase. SCT1 and GPT2 are GPAT genes, SLC1 and ALE1 are LPAT genes, DGA1 is the DGAT gene, LRO1 is the PDAT gene. The genes in red were deleted in some of the yeast strains used in this study
Paper: Expression of cocoa genes in Saccharomyces cerevisiae improves cocoa butter production. Yongjun Wei, et al. Microb Cell Fact. 2018;17:11. PMC5784687, Fig. 1
Pathway figure: Three Enzymes, GPAT, LPAT and DGAT, determine the TAG structure in the TAG biosynthetic pathway
